Altered modulation of the IL-8 signaling pathway in AH livers with MDBs
IL-8 signaling is up regulated in alcoholic hepatitis and DDC fed mice with Mallory Denk Bodies (MDBs) present. Hui Liu, et al. Exp Mol Pathol. ;99(2):320-325. PMC4591212, Figure 1

Altered modulation of the IL-8 signaling pathway in AH livers with MDBs. Changed expression of the IL-8 signaling pathway was shown at the transcriptional level in AH livers compared with normal livers. The altered modulation of the IL-8 signaling pathway components contribute to the constitutive hyperactivation of this pathway, resulting the cell viability, inflammation and respiratory burst as shown in diagram. The red symbols indicate the genes with relative higher expression in alcoholic hepatitis vs normal livers.

Possible Homo sapiens genes, matched automatically to the figure's text: GNG2, LIMK2, GNG11, GNAI1, BAX
